A drug group

Class
  Antibacterial
  DG01447  Aminoglycoside antibiotic

Name of this drug group: Isepamicin
KEGG drug group DG00613

Members
  D02545  Isepamicin (USAN/INN)
  D01826  Isepamicin sulfate (JP17)  <JP>

Comment
  ATC code: J01GB11
